A compound

Properties
- Formula: C10H8O2
- Exact mass: 160.0524
- Mol weight: 160.17

Reactions
- this compound <=> Salicylate (R07695)
- 3-Hydroxy-2-naphthoate <=> this compound (R07696)

Pathways
- Polycyclic aromatic hydrocarbon degradation (map00624)
- Microbial metabolism in diverse environments (map01120)

The compound described above: 2,3-Dihydroxynaphthalene
KEGG compound C16213

Cross-references
- CAS: 92-44-4
- PubChem: 47205521
- ChEBI: 38135
- PDB-CCD: D48[PDBj]
- J-GLOBAL: J30.353D
